Pyrimidine metabolism (biosynthesis and salvage)

Organism: Neospora caninum Liverpool
Source: Library of Apicomplexan Metabolic Pathways (LAMP)

Enzymes:
- Ribonucleotide reductase; EC Number: 1.17.4.1; Gene id: NCLIV_001550
- Ribonucleotide reductase; EC Number: 1.17.4.1; Gene id: NCLIV_052980
- Dihydroorotate dehydrogenase; EC Number: 1.3.5.2; Gene id: NCLIV_012040
- TRX reductase; EC Number: 1.8.1.9; Gene id: NCLIV_053860
- TRX reductase; EC Number: 1.8.1.9; Gene id: NCLIV_063590
- Thymidylate synthetase; EC Number: 2.1.1.45; Gene id: NCLIV_065390
- Aspartate carbamoyltransferase; EC Number: 2.1.3.2; Gene id: NCLIV_043140
- Orotate phosphoribosyl transferase; EC Number: 2.4.2.10; Gene id: NCLIV_027130
- Pyrimidine phosphorylase; EC Number: 2.4.2.3; Gene id: NCLIV_049690
- Pyrimidine phosphorylase; EC Number: 2.4.2.3; Gene id: NCLIV_053130
- Uracil phosphoribosyltransferase; EC Number: 2.4.2.9; Gene id: NCLIV_056020
- Cytidylate kinase; EC Number: 2.7.4.14; Gene id: NCLIV_028510
- Nucleoside-diphosphate kinase; EC Number: 2.7.4.6; Gene id: NCLIV_002390
- Nucleoside-diphosphate kinase; EC Number: 2.7.4.6; Gene id: NCLIV_022680
- Nucleoside-diphosphate kinase; EC Number: 2.7.4.6; Gene id: NCLIV_037320
- dTMP kinase; EC Number: 2.7.4.9; Gene id: NCLIV_053180
- UTP-glucose-1-P uridylyltransferase; EC Number: 2.7.7.9; Gene id: NCLIV_040400
- UTP-glucose-1-P uridylyltransferase; EC Number: 2.7.7.9; Gene id: NCLIV_062050
- 5'-nucleotidase; EC Number: 3.1.3.5; Gene id: NCLIV_059500
- Dihydroorotase; EC Number: 3.5.2.3; Gene id: NCLIV_000550
- dCMP deaminase; EC Number: 3.5.4.12; Gene id: NCLIV_038260
- Cytidine deaminase/dCTP deaminase; EC Number: 3.5.4.5; 3.5.4.13; Gene id: NCLIV_016250
- Nucleoside-triphosphate pyrophosphatase; EC Number: 3.6.1.19; Gene id: NCLIV_022610
- dUTP diphosphatase; EC Number: 3.6.1.23; Gene id: NCLIV_032950
- Orotidine-5'-phosphate decarboxylase; EC Number: 4.1.1.23; Gene id: NCLIV_027100
- Carbonic anhydrase; EC Number: 4.2.1.1; Gene id: NCLIV_006180
- Carbonic anhydrase; EC Number: 4.2.1.1; Gene id: NCLIV_026960
- CTP synthase; EC Number: 6.3.4.2; Gene id: NCLIV_009300
- Carbamoyl-P synthase; EC Number: 6.3.5.5; Gene id: NCLIV_052220
- Enhancer of rudimentary; EC Number: none; Gene id: NCLIV_019440

The apicomplexans Toxoplasma gondii, Neospora caninum and Plasmodium falciparum can synthesise pyrimidine de novo from aspartate and glutamine. The Cryptosporidium species cannot synthesise pyrimidines de novo and salvages it from host. The Coccidians, T. gondii and N. caninum also possess the salvage mechanisms in addition to de novo synthesis, whereas P. falciparum does not possess salvaging ability. The measurement of activities of five of six enzymes catalysing pyrimidine biosynthesis by Hill et al in wide range of protozoan parasites demonstrated the presence of this pathway in P. berghei and T. gondii [1]. The work by same group in P. berghei also demonstrated the detection of all enzymes of pyrimidine biosynthesis pathway and it is identified that carbamoyl-phosphate synthase accepts glutamine rather than ammonia as amine group donor [2]. All the six enzymes leading to UMP generation were biochemically characterised in T. gondii [3]. The carbamoyl-phosphate synthase enzyme of T. gondii have bifunctional N-terminal glutamine amidotransferase domain fused with C-terminal carbamoyl-phosphate synthase domains. It is a unique feature of apicomplexans and it is suggested that it does not possess the allosteric regulation by PRPP as in mammalian enzyme. In addition, acivicin, a glutamine antagonist was demonstrated to inhibit T. gondii growth in vitro suggesting it to be a possible drug target [4, 5]. Pyrimidine biosynthesis can also be indirectly targeted with atovaquone, a ubiquinone analog as blocking mitochondrial electron flow will lead to inhibition of dihydroorotate dehydrogenase, the enzyme catalysing fourth step of UMP biosynthesis (refer to Electron transport chain pathway). The inhibition of thymidylate synthase enzyme (refer to folate biosynthesis pathway) also indirectly targets pyrimidine biosynthesis.
The enzyme CTP synthase is present in all apicomplexans and is the only enzyme involved in the conversion of uridine to cytidine nucleotides. In addition to these, the enzyme cytidine/dCTP deaminase, an enzyme involved in deamination of dCTP to dUTP is present in P. falciparum, N. caninum and T. gondii. Other salvage enzymes present in T.gondii and N. caninum and absent in P. falciparum includes dCMP deaminase, uracil phosphoribosyltransferase (UPRT) and pyrimidine (uridine) phosphorylase. There are also biochemical evidence available for the presence of salvage pathway enzymes mainly UPRT in T. gondii. These also suggest that disruption of either biosynthesis or salvage pathway has no effect on growth in vitro although biosynthesis pathway is required for virulence in mammals [5].

Sources and fates of metabolites:
- substrate Glutamine, from Glutamate metabolism
- product Glutamate, used in Glutamate metabolism
- substrate Aspartate, from Host
- product UTP/CTP, used in Transcription, Many metabolic pathways
- substrate PRPP, from Pentose phosphate cycle
- product dTTP/dCTP, used in DNA replication
- substrate Methylene-THF, from Folate biosynthesis
- product DHF, used in Folate biosynthesis
